PCDHGA10 (protocadherin gamma subfamily A, 10)
Signalling relations curated in SPIKE. Organism: Homo sapiens.

Upstream: ATR regulates (effect not stated) PCDHGA10 by phosphorylation. Stokes et al (Comb Lab) [Stokes 2007, PMID 18077418]